MNXR132019: reaction in the MetaNetX namespace

Reaction: pool (MNXM162314) = Caspase-9-XIAP complex (MNXM163770)
Not balanced or not checked.

The same reaction in each source database:
- SABIO-RK 13404: Caspase-9-XIAP complex = pool
